MNXR102102: Oxaloacetate transport mitochondrial

Reaction: PMF [side 1] + oxaloacetate [side 1] = PMF [side 2] + oxaloacetate [side 2]
Mass and charge balanced. Transport between compartments.
Compounds:
- PMF (MNXM01; mnx:PMF), H, charge 1, SMILES [H+]
- oxaloacetate (MNXM46; chebi:16452), C4H2O5, charge -2, SMILES O=C([O-])CC(=O)C(=O)[O-]

The same reaction in each source database:
- BiGG OAAt2m (Oxaloacetate transport mitochondrial): H+ [mitochondrion] + Oxaloacetate [mitochondrion] = H+ [cytosol] + Oxaloacetate [cytosol]
- BiGG OAAt_1 (Transport of Oxaloacetate, Proton Symport): H+ [extracellular] + Oxaloacetate [extracellular] = H+ [cytosol] + Oxaloacetate [cytosol]
- ModelSEED rxn09733 (Mitochondrial oxaloacetate transport protein; OAC1; oxaloacetate transport; oxaloacetate transport protein): Oxaloacetate [inside] + H+ [inside] = Oxaloacetate [outside] + H+ [outside]
- VMH OAAt: h [cytosol] + Oxaloacetate [cytosol] => h [extracellular] + Oxaloacetate [extracellular]
- VMH OAAt2rpp: h [periplasm] + Oxaloacetate [periplasm] => h [cytosol] + Oxaloacetate [cytosol]
